Organism: Homo sapiens

Regulation collected from pathway and interaction resources:
- APLN (Apelin) acts on [this gene product] [CellTalkDB, Reactome; PMID 32196115, 10617103, 10777510, 11336787, 12603839, 12939143, 15341513, 9792798]
- CALM1 (Calmodulin-1) inhibits [this gene product] [CA1, CellTalkDB, Cui2007, Fantom5, HPRD, Wang, iTALK; PMID 10488094, 12021391, 11953448, 15494036]
- CALM2 (Calmodulin-2) inhibits [this gene product] [CA1, CellTalkDB, Cui2007, Fantom5, HPRD, Wang, iTALK; PMID 10488094, 12021391, 20363328, 11953448]
- CALM3 (Calmodulin-3) inhibits [this gene product] [CA1, CellTalkDB, Cui2007, Fantom5, HPRD, Wang, iTALK; PMID 10488094, 12021391, 32196115, 11953448]
- PICK1 (PRKCA-binding protein) inhibits [this gene product] [CA1, Cui2007, HINT, HPRD, Lit-BM-17, Sparser, Wang; PMID 10488094, 11007882, 11891216, 29604330]
- PRKCA (Protein kinase C alpha type) activates [this gene product] [CA1, Cui2007, Wang; PMID 10488094, 11007882, 12021391]
- GLS2+SLC17A6 complex acts on [this gene product] [CellChatDB, CellPhoneDB; PMID 14612154, 24155668]
- GLS2+SLC17A7 complex acts on [this gene product] [CellChatDB, CellPhoneDB; PMID 14612154, 24155668]
- GLS2+SLC17A8 complex acts on [this gene product] [CellChatDB, CellPhoneDB; PMID 14612154, 24155668]
- GLS2+SLC1A1 complex acts on [this gene product] [CellChatDB, CellPhoneDB; PMID 14612154, 24155668]
- GLS2+SLC1A2 complex acts on [this gene product] [CellChatDB, CellPhoneDB; PMID 14612154, 24155668]
- GLS2+SLC1A3 complex acts on [this gene product] [CellChatDB, CellPhoneDB; PMID 14612154, 24155668]
- GLS2+SLC1A6 complex acts on [this gene product] [CellChatDB, CellPhoneDB; PMID 14612154, 24155668]
- GLS2+SLC1A7 complex acts on [this gene product] [CellChatDB, CellPhoneDB; PMID 14612154, 24155668]
- GLS+SLC17A6 complex acts on [this gene product] [CellChatDB, CellPhoneDB; PMID 14612154, 24155668]
- GLS+SLC17A7 complex acts on [this gene product] [CellChatDB, CellPhoneDB; PMID 14612154, 24155668]
- GLS+SLC17A8 complex acts on [this gene product] [CellChatDB, CellPhoneDB; PMID 14612154, 24155668]
- GLS+SLC1A1 complex acts on [this gene product] [CellChatDB, CellPhoneDB; PMID 14612154, 24155668]
- GLS+SLC1A2 complex acts on [this gene product] [CellChatDB, CellPhoneDB; PMID 14612154, 24155668]
- GLS+SLC1A3 complex acts on [this gene product] [CellChatDB, CellPhoneDB; PMID 14612154, 24155668]
- GLS+SLC1A6 complex acts on [this gene product] [CellChatDB, CellPhoneDB; PMID 14612154, 24155668]
- GLS+SLC1A7 complex acts on [this gene product] [CellChatDB, CellPhoneDB; PMID 14612154, 24155668]
- AGT (Angiotensinogen) acts on [this gene product] [CellTalkDB, Reactome; PMID 32196115]
- ANXA1 (Annexin A1) acts on [this gene product] [CellTalkDB, Reactome; PMID 32196115]
- APP (Amyloid-beta precursor protein) acts on [this gene product] [CellTalkDB, Reactome; PMID 32196115]
- C3 (Complement C3) acts on [this gene product] [CellTalkDB, Reactome; PMID 32196115]
- C5 (Complement C5) acts on [this gene product] [CellTalkDB, Reactome; PMID 32196115]
- CCL16 (C-C motif chemokine 16) acts on [this gene product] [CellTalkDB, Reactome; PMID 32196115]
- CCL19 (C-C motif chemokine 19) acts on [this gene product] [CellTalkDB, Reactome; PMID 32196115]
- CCL20 (C-C motif chemokine 20) acts on [this gene product] [CellTalkDB, Reactome; PMID 32196115]
- CCL21 (C-C motif chemokine 21) acts on [this gene product] [CellTalkDB, Reactome; PMID 32196115]
- CCL25 (C-C motif chemokine 25) acts on [this gene product] [CellTalkDB, Reactome; PMID 32196115]
- CCL27 (C-C motif chemokine 27) acts on [this gene product] [CellTalkDB, Reactome; PMID 32196115]
- CCL28 (C-C motif chemokine 28) acts on [this gene product] [CellTalkDB, Reactome; PMID 32196115]
- CCL5 (C-C motif chemokine 5) acts on [this gene product] [CellTalkDB, Reactome; PMID 32196115]
- CORT (Cortistatin) acts on [this gene product] [CellTalkDB, Reactome; PMID 32196115]
- CXCL1 (Growth-regulated alpha protein) acts on [this gene product] [CellTalkDB, Reactome; PMID 32196115]
- CXCL10 (C-X-C motif chemokine 10) acts on [this gene product] [CellTalkDB, Reactome; PMID 32196115]
- CXCL11 (C-X-C motif chemokine 11) acts on [this gene product] [CellTalkDB, Reactome; PMID 32196115]
- CXCL12 (Stromal cell-derived factor 1) acts on [this gene product] [CellTalkDB, Reactome; PMID 32196115]
- CXCL13 (C-X-C motif chemokine 13) acts on [this gene product] [CellTalkDB, Reactome; PMID 32196115]
- CXCL16 (C-X-C motif chemokine 16) acts on [this gene product] [CellTalkDB, Reactome; PMID 32196115]
- CXCL2 (C-X-C motif chemokine 2) acts on [this gene product] [CellTalkDB, Reactome; PMID 32196115]
- CXCL3 (C-X-C motif chemokine 3) acts on [this gene product] [CellTalkDB, Reactome; PMID 32196115]
- CXCL5 (C-X-C motif chemokine 5) acts on [this gene product] [CellTalkDB, Reactome; PMID 32196115]
- CXCL6 (C-X-C motif chemokine 6) acts on [this gene product] [CellTalkDB, Reactome; PMID 32196115]
- CXCL8 (Interleukin-8) acts on [this gene product] [CellTalkDB, Reactome; PMID 32196115]
- CXCL9 (C-X-C motif chemokine 9) acts on [this gene product] [CellTalkDB, Reactome; PMID 32196115]
- FLNA (Filamin-A) acts on [this gene product] [Cellinker, HPRD; PMID 11943148]
- GAL (Galanin peptides) acts on [this gene product] [CellTalkDB, Reactome; PMID 32196115]
- GNB1 (Guanine nucleotide-binding protein G(I)/G(S)/G(T) subunit beta-1) acts on [this gene product] [Cellinker; PMID 10550060]
- HEBP1 (Heme-binding protein 1) acts on [this gene product] [CellTalkDB, Reactome; PMID 32196115]
- INSL5 (Insulin-like peptide INSL5) acts on [this gene product] [CellTalkDB, Reactome; PMID 32196115]
- KNG1 (Kininogen-1) acts on [this gene product] [CellTalkDB, Reactome; PMID 32196115]
- NMS (Neuromedin-S) acts on [this gene product] [CellTalkDB, Reactome; PMID 32196115]
- NMU (Neuromedin-U) acts on [this gene product] [CellTalkDB, Reactome; PMID 32196115]
- NPB (Neuropeptide B) acts on [this gene product] [CellTalkDB, Reactome; PMID 32196115]
- NPW (Neuropeptide W) acts on [this gene product] [CellTalkDB, Reactome; PMID 32196115]
- NPY (Pro-neuropeptide Y) acts on [this gene product] [CellTalkDB, Reactome; PMID 32196115]
- PDYN (Proenkephalin-B) acts on [this gene product] [CellTalkDB, Reactome; PMID 32196115]
- PENK (Proenkephalin-A) acts on [this gene product] [CellTalkDB, Reactome; PMID 32196115]
- PF4 (Platelet factor 4) acts on [this gene product] [CellTalkDB, Reactome; PMID 32196115]
- PMCH (Pro-MCH) acts on [this gene product] [CellTalkDB, Reactome; PMID 32196115]
- PNOC (Prepronociceptin) acts on [this gene product] [CellTalkDB, Reactome; PMID 32196115]
- POMC (Pro-opiomelanocortin) acts on [this gene product] [CellTalkDB, Reactome; PMID 32196115]
- PPBP (Platelet basic protein) acts on [this gene product] [CellTalkDB, Reactome; PMID 32196115]
- PPY (Pancreatic polypeptide prohormone) acts on [this gene product] [CellTalkDB, Reactome; PMID 32196115]
- PRKACA (cAMP-dependent protein kinase catalytic subunit alpha) activates [this gene product] [CA1, Cui2007, Wang; PMID 12021391]
- PRKG2 (cGMP-dependent protein kinase 2) activates [this gene product] [CA1, Cui2007, Wang; PMID 12021391]
- PYY (Peptide YY) acts on [this gene product] [CellTalkDB, Reactome; PMID 32196115]
- RLN3 (Relaxin-3) acts on [this gene product] [CellTalkDB, Reactome; PMID 32196115]
- SAA1 (Serum amyloid A-1 protein) acts on [this gene product] [CellTalkDB, Reactome; PMID 32196115]
- SST (Somatostatin) acts on [this gene product] [CellTalkDB, Reactome; PMID 32196115]
- Signalling regulators without a cited paper, each acts on [this gene product]: CCL23, MT-RNR2 [Reactome]
- FOXP3 (Forkhead box protein P3) regulates transcription of [this gene product] [HTRIdb; PMID 20554955]
- GATA3 (Trans-acting T-cell-specific transcription factor GATA-3) induces transcription of [this gene product] [DoRothEA-A, HTRI, HTRIdb, PAZAR, DoRothEA confidence A; PMID 19559773]
- microRNAs without a cited paper, each targets the mRNA of [this gene product]: hsa-miR-34a [miR2Disease]
- 33032 acts on [this gene product] [Guide2Pharma; PMID 11138847]
- 68841 acts on [this gene product] [Guide2Pharma; PMID 11138847]
- Binding partners, no direction known: GCC1 [CA1, Cui2007, Wang; PMID 11891216]; SDCBP [CA1, Cui2007, Wang; PMID 11891216]

Intercellular roles and location: adhesion, cell adhesion, cell surface, extracellular, intracellular, plasma membrane, plasma membrane transmembrane, receptor, transmembrane

Target: GRM7
Identifier: Q14831
Protein name: Metabotropic glutamate receptor 7